protein YNG1
KEGG ortholog K11379
Symbol: YNG1

Functional classification
KEGG Orthology (KO) > Brite Hierarchies > Protein families: genetic information processing > Chromosome and associated proteins
Chromosome and associated proteins > Eukaryotic type > Histone modification proteins > HAT complexes > NuA3 complex

Genes in model organisms
Saccharomyces cerevisiae (budding yeast): YNG1

References
Taverna SD et al. Yng1 PHD finger binding to H3 trimethylated at K4 promotes NuA3 HAT activity at K14 of H3 and transcription at a subset of targeted ORFs. Mol Cell 24:785-96 (2006) doi:10.1016/j.molcel.2006.10.026
